# mercuric ion transport protein
KEGG ortholog K19059
Symbol: merE

Functional classification
- KEGG Orthology (KO) > Brite Hierarchies > Protein families: signaling and cellular processes > Transporters
- Transporters > Other transporters > Pores ion channels

Cross-references
- TC: 1.A.72.5

References
- Barkay T et al. Bacterial mercury resistance from atoms to ecosystems. FEMS Microbiol Rev 27:355-84 (2003) doi:10.1016/S0168-6445(03)00046-9
- Liebert CA et al. Transposon Tn21, flagship of the floating genome. Microbiol Mol Biol Rev 63:507-22 (1999)
